Carotenoid and directly-related biosynthesis pathways
Increased Nicotiana tabacum fitness through positive regulation of carotenoid, gibberellin and chlorophyll pathways promoted by Daucus carota lycopene β-cyclase (Dclcyb1) expression. J.C. Moreno, et al. J Exp Bot. 2016 Apr;67(8):2325-2338. PMC4809289, F1

Carotenoid and directly-related biosynthesis pathways. Enzymatic conversions are shown by arrows with the enzymes involved in each reaction. The carotenoid pathway is in the center of the figure enclosed in grey, flanked by the chlorophyll and gibberellin (GA) pathways. Genes analyzed in this work are underlined. The non-mevalonate pathway (MEP) takes place in plastids to produce geranylgeranyl pyrophosphate (GGPP) that is required for carotenoid, chlorophyll and gibberellin synthesis, among others. DXS, deoxyxylulose synthase; DXR, 1-deoxyxylulose 5-phosphate reductoisomerase; CMS, 2C-methyl-D-erythritol 4-phosphate cytidyltransferase, CMK, 4-(cytidine 5-diphospho)-2-C-methyl-D-erythritol kinase, MCS, 2C-methyl-D-erythritol 2,4-cyclodiphosphate synthase, HDS, 4-hydroxy-3-methylbut-2-enyl diphosphate synthase; HDR, 4-hydroxy-3-methylbut-2-enyl diphosphate reductase; IPI, isopentenyl diphosphate isomerase; GGPPS, geranylgeranyl pyrophosphate synthase; PSY, phytoene synthase; PDS, phytoene desaturase; Z-ISO, z-carotene isomerase; ZDS, Z-carotene desaturase; CRT-ISO, carotenoid isomerase; LCYB, lycopene β-cyclase; LCYE, lycopene ε-cyclase; CHXB, β-carotene hydroxylase; CHXE, ε-carotene hydroxylase; GGRS, geranylgeranyl reductase; CHL, chlorophyll synthase; CPS, copalyl diphosphate synthase; KS, ent-kaurene synthase; KO, ent-kaurene oxidase; KAO, ent-kaurenoic acid oxidase, GA20ox, GA 20-oxidase, GA3ox, GA 3-oxidase; NCED, 9-cis-epoxycarotenoid dioxygenase. The LCYB1 enzyme from Daucus carota which was overexpressed in this work is boldfaced in the respective reaction of the pathway. The enzymes for which the expression of their corresponding coding sequences was quantitatively analyzed by qRT-PCR are underlined. Dashed lines represent multiple reaction steps.

Text mining of the figure suggests these Homo sapiens genes: PAFAH1B1, SLC26A4, CHRDL1, GATA3, GAST, MEOX2
